TFCP2
Type: protein
Organism: Homo sapiens
Identifier: Q12800
Protein name: Alpha-globin transcription factor CP2

Curated causal relations that act on it:
- PPP2CA (Serine/threonine-protein phosphatase 2A catalytic subunit alpha isoform) up-regulates TFCP2 by dephosphorylation at Ser291 (TYVNNSPsPGFNSSH), Ser309 (SLGEGNGsPNHQPEP).
  Evidence (PMID 20682773; Homo sapiens): We previously established that phosphorylation of lsf in early g1 at ser-291 and ser-309 inhibits its transcriptional activity and that dephosphorylation later in g1 is required for its reactivation. This predominant cis conformation would also limit dephosphorylation of ser-291 and ser-309 by phosphatases such as pp2a
- CDK2 (Cyclin-dependent kinase 2) down-regulates TFCP2 by phosphorylation at Ser309 (SLGEGNGsPNHQPEP); acting in CyclinE/CDK2.
  Evidence (PMID 19237534; Homo sapiens): In vitro, lsf is phosphorylated by cyclin e/cyclin-dependent kinase 2 (cdk2), cyclin c/cdk2, and cyclin c/cdk3, predominantly on s309. Phosphorylation by cyclin c/cyclin-dependent kinase 2 following mitogenic stimulation of murine fibroblasts inhibits transcriptional activity of lsf during g1 progression
- CDK3 (Cyclin-dependent kinase 3) down-regulates TFCP2 by phosphorylation at Ser309 (SLGEGNGsPNHQPEP).
  Evidence (PMID 19237534; Homo sapiens): In vitro, lsf is phosphorylated by cyclin e/cyclin-dependent kinase 2 (cdk2), cyclin c/cdk2, and cyclin c/cdk3, predominantly on s309. Phosphorylation by cyclin c/cyclin-dependent kinase 2 following mitogenic stimulation of murine fibroblasts inhibits transcriptional activity of lsf during g1 progression
- CyclinC/CDK3 (complex: CCNC, CDK3) down-regulates the activity of TFCP2 by phosphorylation at Ser309 (SLGEGNGsPNHQPEP).
  Evidence (PMID 19237534; Homo sapiens): In vitro, lsf is phosphorylated by cyclin e/cyclin-dependent kinase 2 (cdk2), cyclin c/cdk2, and cyclin c/cdk3, predominantly on s309. Phosphorylation by cyclin c/cyclin-dependent kinase 2 following mitogenic stimulation of murine fibroblasts inhibits transcriptional activity of lsf during g1 progression
- CyclinE/CDK2 (complex: CCNE2, CDK2) down-regulates TFCP2 by phosphorylation at Ser309 (SLGEGNGsPNHQPEP).
  Evidence (PMID 19237534; Homo sapiens): In vitro, lsf is phosphorylated by cyclin e/cyclin-dependent kinase 2 (cdk2), cyclin c/cdk2, and cyclin c/cdk3, predominantly on s309. Phosphorylation by cyclin c/cyclin-dependent kinase 2 following mitogenic stimulation of murine fibroblasts inhibits transcriptional activity of lsf during g1 progression
- ERK1/2 (protein family: MAPK3, MAPK1) down-regulates TFCP2 by phosphorylation.
  Evidence (PMID 19237534; Homo sapiens; inferred from 70% family members): We previously established that phosphorylation of lsf in early g1 at ser-291 and ser-309 inhibits its transcriptional activity and that dephosphorylation later in g1 is required for its reactivation. At the peak activities of erk and cyclin c/cdk2 in early g1, lsf is efficiently phosphorylated on ser-291 and ser-309.
- Gbeta (protein family: GNB5, GNB3, GNB1, GNB2, GNB4) down-regulates TFCP2 by phosphorylation.
  Evidence (PMID 19237534; Homo sapiens; inferred from 70% family members): We previously established that phosphorylation of lsf in early g1 at ser-291 and ser-309 inhibits its transcriptional activity and that dephosphorylation later in g1 is required for its reactivation. At the peak activities of erk and cyclin c/cdk2 in early g1, lsf is efficiently phosphorylated on ser-291 and ser-309.
- MAPK1 (Mitogen-activated protein kinase 1) down-regulates TFCP2 by phosphorylation at Ser291 (TYVNNSPsPGFNSSH), Ser309 (SLGEGNGsPNHQPEP).
  Evidence (PMID 19237534; Homo sapiens): We previously established that phosphorylation of lsf in early g1 at ser-291 and ser-309 inhibits its transcriptional activity and that dephosphorylation later in g1 is required for its reactivation. At the peak activities of erk and cyclin c/cdk2 in early g1, lsf is efficiently phosphorylated on ser-291 and ser-309.
- MAPK3 (Mitogen-activated protein kinase 3) down-regulates TFCP2 by phosphorylation at Ser309 (SLGEGNGsPNHQPEP), Ser291 (TYVNNSPsPGFNSSH).
  Evidence (PMID 19237534; Homo sapiens): We previously established that phosphorylation of lsf in early g1 at ser-291 and ser-309 inhibits its transcriptional activity and that dephosphorylation later in g1 is required for its reactivation. At the peak activities of erk and cyclin c/cdk2 in early g1, lsf is efficiently phosphorylated on ser-291 and ser-309.